SNORD50A (Homo sapiens): relations recorded in Comparative Toxicogenomics Database

SNORD50A is affected by (-)-epigallocatechin 3-gallate [PMID 22079256]; Resveratrol [PMID 23557933]; aflatoxin B1 [PMID 27153756]; bisphenol A [PMID 26248216]; paracetamol [PMID 22230336]; potassium chromate [PMID 22079256].